Relations of Homo sapiens NUDT22 in Comparative Toxicogenomics Database, through Pathway Commons
This database curates links between chemicals and genes. Its gene-to-gene pairs are inferred by rule, often only because both genes are linked to the same chemical, so the cited papers may not show a direct effect.

NUDT22 has its state changed by AQP7 [PMID 11972053, 32406909]; AQP9 [PMID 11972053, 19341753, 32406909]; AS3MT [PMID 28537708, 32406909]; CTSL [PMID 23968587, 32406909]; GSTO1 [PMID 16930657, 32406909]; PNP [PMID 12928150, 19248796, 32406909]; SLCO1B1 [PMID 16479312, 32406909].
NUDT22 is affected by 4,4'-sulfonyldiphenol [PMID 31601247]; Lactic Acid [PMID 30851411]; arsenite(3-) [PMID 32406909]; cisplatin [PMID 27392435]; copper(II) sulfate [PMID 19549813]; diazinon [PMID 22964155]; doxorubicin [PMID 29803840]; menadione [PMID 20044591]; valproic acid [PMID 15901671, 23179753, 29154799].
NUDT22 is in a complex with G3BP1.